Relations of Homo sapiens hypoxanthine in INOH, through Pathway Commons
These relations were computed from reaction records, so a cited paper may support only one of the underlying steps. Where INOH names a whole class, such as kinases, every member is listed, tested or not.

hypoxanthine is produced from Diphosphate; Orthophosphate.